Pathway figure: Pharmacological Modulation of Ubiquitin-Proteasome Pathways in Oncogenic Signaling
Paper: Pharmacological Modulation of Ubiquitin-Proteasome Pathways in Oncogenic Signaling. Anmol Sharma, et al. Int J Mol Sci. 2021 Nov;22(21):11971. PMC8584958, F1

Caption: This figure shows the factors leading to the alteration of cellular activity, further causing cancer, which can be inhibited or influenced by the ubiquitin-proteasome pathway. Ubiquitin polymers attach covalently to peptide targets through a three-step (E1→E2→E3) conjugation cascade to detect particular ubiquitination signals.
